# MICU1
Type: protein
Organism: Homo sapiens
Identifier: Q9BPX6
Protein name: Calcium uptake protein 1, mitochondrial

Targets:
- MICU1 is a component of MCU_MICU1_variant (complex). PMID 32315830
- MICU1 is a component of MCU_MICU2_variant (complex). PMID 32315830
- MICU1 is a component of MCU_MICU3_variant (complex). PMID 32315830
- MICU1 is a component of MCU_MICUB_variant (complex). PMID 32315830